A human signalling or metabolic network element (an asterisk marks a variant)

Definition
RNASEH2 -| DNA

Steps
1. RNASEH2 (RNASEH2A+RNASEH2B+RNASEH2C) inhibits DNA.

Metabolites
  DNA (C00039)

Genes
  RNASEH2A; ribonuclease H2 subunit A (GeneID 10535)
  RNASEH2B; ribonuclease H2 subunit B (GeneID 79621)
  RNASEH2C; ribonuclease H2 subunit C (GeneID 84153)

Name of this network: RNASEH2-mediated RNA degradation in RNA-DNA hybrids
KEGG network element N01572, Homo sapiens
Type: Reference

Network maps
  CGAS-STING signaling (nt06520)

References
  Santa P et al. The Role of Nucleases and Nucleic Acid Editing Enzymes in the Regulation of Self-Nucleic Acid Sensing. Front Immunol 12:629922 (2021) doi:10.3389/fimmu.2021.629922
  Crow YJ and Manel N. Aicardi-Goutieres syndrome and the type I interferonopathies. Nat Rev Immunol 15:429-40 (2015) doi:10.1038/nri3850
  Wan D et al. Research Advances in How the cGAS-STING Pathway Controls the Cellular Inflammatory Response. Front Immunol 11:615 (2020) doi:10.3389/fimmu.2020.00615
